Pathway: CDP-diacylglycerol biosynthesis
Organism: Mycobacterium tuberculosis (strain ATCC 25618 / H37Rv)

Class: Phospholipid metabolism

Sub-pathway: CDP-diacylglycerol from sn-glycerol 3-phosphate
Step 1 of 3: Glycerol-3-phosphate acyltransferase, gene plsB (Rv2482c), UniProt P9WI61, EC 2.3.1.15
  sn-glycerol 3-phosphate + an acyl-CoA = a 1-acyl-sn-glycero-3-phosphate + CoA [RHEA:15325]
  Location: Cell membrane; Peripheral membrane protein; Cytoplasmic side
Step 3 of 3: Phosphatidate cytidylyltransferase, gene cdsA (Rv2881c), UniProt P9WPF7, EC 2.7.7.41
  a 1,2-diacyl-sn-glycero-3-phosphate + CTP + H(+) => a CDP-1,2-diacyl-sn-glycerol + diphosphate [RHEA:16229]
  Location: Cell membrane; Multi-pass membrane protein
  Evidence for the pathway: by similarity
